Pathway: Cytoskeleton in muscle cells - Homo sapiens (human)
KEGG pathway hsa04820
Organism: Homo sapiens (human) (Eukaryotes > Animals > Mammals > Primates)
Class: Cellular Processes > Cell motility

## Genes
- MYL9 (10398): myosin light chain 9 [K12755]
- NEBL (10529): nebulette [K25865]
- PDLIM5 (10611): PDZ and LIM domain 5 [K19867]
- LDB3 (11155): LIM domain binding 3 [K19867]
- FMNL2 (114793): formin like 2 [K23957]
- CKM (1158): creatine kinase, M-type [K27382; EC 2.7.3.2]
- C10orf71 (118461): chromosome 10 open reading frame 71 [K28413]
- MYOM3 (127294): myomesin 3 [K24495]
- COL1A1 (1277): collagen type I alpha 1 chain [K06236]
- COL1A2 (1278): collagen type I alpha 2 chain [K06236]
- COL3A1 (1281): collagen type III alpha 1 chain [K06236, K19720]
- COL4A1 (1282): collagen type IV alpha 1 chain [K06237]
- COL4A2 (1284): collagen type IV alpha 2 chain [K06237]
- COL4A3 (1285): collagen type IV alpha 3 chain [K06237]
- COL4A4 (1286): collagen type IV alpha 4 chain [K06237]
- COL4A5 (1287): collagen type IV alpha 5 chain [K06237]
- COL4A6 (1288): collagen type IV alpha 6 chain [K06237]
- COL5A1 (1289): collagen type V alpha 1 chain [K06236, K19721]
- COL5A2 (1290): collagen type V alpha 2 chain [K06236, K19721]
- COL6A1 (1291): collagen type VI alpha 1 chain [K06238]
- COL6A2 (1292): collagen type VI alpha 2 chain [K06238]
- COL6A3 (1293): collagen type VI alpha 3 chain [K06238]
- XIRP2 (129446): xin actin binding repeat containing 2 [K27381]
- COL9A1 (1297): collagen type IX alpha 1 chain [K08131]
- COL9A2 (1298): collagen type IX alpha 2 chain [K08131]
- COL9A3 (1299): collagen type IX alpha 3 chain [K08131]
- COL11A1 (1301): collagen type XI alpha 1 chain [K06236, K19721]
- COL11A2 (1302): collagen type XI alpha 2 chain [K06236, K19721]
- COMP (1311): cartilage oligomeric matrix protein [K04659]
- COL6A6 (131873): collagen type VI alpha 6 chain [K06238]
- SGCZ (137868): sarcoglycan zeta [K27062]
- VCAN (1462): versican [K06793]
- CSRP1 (1465): cysteine and glycine rich protein 1 [K09377]
- CSRP2 (1466): cysteine and glycine rich protein 2 [K09377]
- DAG1 (1605): dystroglycan 1 [K06265]
- SYNE3 (161176): spectrin repeat containing nuclear envelope family member 3 [K21761]
- DCN (1634): decorin [K04660]
- XIRP1 (165904): xin actin binding repeat containing 1 [K27381]
- DES (1674): desmin [K07610]
- SYNPO2 (171024): synaptopodin 2 [K24066]
- DIAPH1 (1729): diaphanous related formin 1 [K05740]
- DIAPH2 (1730): diaphanous related formin 2 [K05741]
- DMD (1756): dystrophin [K10366]
- DSC2 (1824): desmocollin 2 [K07601]
- DSG2 (1829): desmoglein 2 [K07597]
- DSP (1832): desmoplakin [K10381]
- DTNA (1837): dystrobrevin alpha [K26998]
- ANKRD23 (200539): ankyrin repeat domain 23 [K21438]
- ELN (2006): elastin [K14211]
- EMD (2010): emerin [K12569]
- ENO1 (2023): enolase 1 [K01689; EC 4.2.1.11]
- ENO2 (2026): enolase 2 [K01689; EC 4.2.1.11]
- ENO3 (2027): enolase 3 [K01689; EC 4.2.1.11]
- FBLN1 (2192): fibulin 1 [K17307]
- FBLN2 (2199): fibulin 2 [K17307]
- FBN1 (2200): fibrillin 1 [K06825]
- FBN2 (2201): fibrillin 2 [K23342]
- FHL1 (2273): four and a half LIM domains 1 [K14365]
- FHL2 (2274): four and a half LIM domains 2 [K14380]
- FHL3 (2275): four and a half LIM domains 3 [K24414]
- NID2 (22795): nidogen 2 [K06826]
- ITGA11 (22801): integrin subunit alpha 11 [K06587]
- MYH15 (22989): myosin heavy chain 15 [K10352, K24220]
- DAAM1 (23002): dishevelled associated activator of morphogenesis 1 [K04512]
- FLNC (2318): filamin C [K27393]
- SYNE2 (23224): spectrin repeat containing nuclear envelope protein 2 [K19346]
- SYNE1 (23345): spectrin repeat containing nuclear envelope protein 1 [K19326]
- FN1 (2335): fibronectin 1 [K05717]
- SUN1 (23353): Sad1 and UNC84 domain containing 1 [K19347]
- ATP1B4 (23439): ATPase Na+/K+ transporting family member beta 4 [K01540]
- DAAM2 (23500): dishevelled associated activator of morphogenesis 2 [K04512]
- COL24A1 (255631): collagen type XXIV alpha 1 chain [K06236, K19721]
- COL6A5 (256076): collagen type VI alpha 5 chain [K06238]
- SUN2 (25777): Sad1 and UNC84 domain containing 2 [K19347]
- LMOD1 (25802): leiomodin 1 [K22030]
- ANKRD2 (26287): ankyrin repeat domain 2 [K21434]
- AMPD1 (270): adenosine monophosphate deaminase 1 [K01490; EC 3.5.4.6]
- ANKRD1 (27063): ankyrin repeat domain 1 [K21433]
- AMPD2 (271): adenosine monophosphate deaminase 2 [K01490; EC 3.5.4.6]
- AMPD3 (272): adenosine monophosphate deaminase 3 [K01490; EC 3.5.4.6]
- PDLIM3 (27295): PDZ and LIM domain 3 [K23353]
- LAMA1 (284217): laminin subunit alpha 1 [K05637]
- ANK2 (287): ankyrin 2 [K09255]
- ANK3 (288): ankyrin 3 [K09259]
- TMOD4 (29765): tropomodulin 4 [K10370]
- TMOD3 (29766): tropomodulin 3 [K10370]
- TMOD2 (29767): tropomodulin 2 [K10370]
- MYL11 (29895): myosin light chain 11 [K12758]
- HSPG2 (3339): heparan sulfate proteoglycan 2 [K06255]
- MYBPHL (343263): myosin binding protein H like [K24494]
- ITGA6 (3655): integrin subunit alpha 6 [K06485]
- ITGA1 (3672): integrin subunit alpha 1 [K06480]
- ITGA2 (3673): integrin subunit alpha 2 [K06481]
- ITGA2B (3674): integrin subunit alpha 2b [K06476]
- ITGA3 (3675): integrin subunit alpha 3 [K06482]
- ITGA4 (3676): integrin subunit alpha 4 [K06483]
- ITGA5 (3678): integrin subunit alpha 5 [K06484]
- ITGA7 (3679): integrin subunit alpha 7 [K06583]
- ITGA9 (3680): integrin subunit alpha 9 [K06585]
- ITGAV (3685): integrin subunit alpha V [K06487]
- ITGB1 (3688): integrin subunit beta 1 [K05719]
- ITGB3 (3690): integrin subunit beta 3 [K06493]
- ITGB4 (3691): integrin subunit beta 4 [K06525]
- ITGB5 (3693): integrin subunit beta 5 [K06588]
- ITGB6 (3694): integrin subunit beta 6 [K06589]
- ITGB7 (3695): integrin subunit beta 7 [K06590]
- ITGB8 (3696): integrin subunit beta 8 [K06591]
- JUP (3728): junction plakoglobin [K10056]
- AGRN (375790): agrin [K06254]
- LAMA2 (3908): laminin subunit alpha 2 [K05637]
- LBR (3930): lamin B receptor [K19532; EC 1.3.1.70]
- LMNA (4000): lamin A/C [K12641]
- LMNB1 (4001): lamin B1 [K07611]
- LMOD2 (442721): leiomodin 2 [K22030]
- MYBPC1 (4604): myosin binding protein C1 [K12557]
- MYBPC2 (4606): myosin binding protein C2 [K12558]
- MYBPC3 (4607): myosin binding protein C3 [K12568]
- MYBPH (4608): myosin binding protein H [K24494]
- MYH1 (4619): myosin heavy chain 1 [K10352, K24220]
- MYH2 (4620): myosin heavy chain 2 [K10352, K24220]
- MYH3 (4621): myosin heavy chain 3 [K10352, K24220]
- MYH4 (4622): myosin heavy chain 4 [K10352, K24220]
- MYH6 (4624): myosin heavy chain 6 [K10352, K17751]
- MYH7 (4625): myosin heavy chain 7 [K10352, K17751]
- MYH8 (4626): myosin heavy chain 8 [K10352, K24220]
- MYH9 (4627): myosin heavy chain 9 [K10352]
- MYH10 (4628): myosin heavy chain 10 [K10352]
- MYH11 (4629): myosin heavy chain 11 [K10352]
- MYL1 (4632): myosin light chain 1 [K05738]
- MYL2 (4633): myosin light chain 2 [K10351]
- MYL3 (4634): myosin light chain 3 [K12749]
- MYL4 (4635): myosin light chain 4 [K12750]
- MYL5 (4636): myosin light chain 5 [K12753]
- NEB (4703): nebulin [K18267]
- ATP1A1 (476): ATPase Na+/K+ transporting subunit alpha 1 [K01539; EC 7.2.2.13]
- ATP1A2 (477): ATPase Na+/K+ transporting subunit alpha 2 [K01539; EC 7.2.2.13]
- ATP1A3 (478): ATPase Na+/K+ transporting subunit alpha 3 [K01539; EC 7.2.2.13]
- ATP1A4 (480): ATPase Na+/K+ transporting subunit alpha 4 [K01539; EC 7.2.2.13]
- ATP1B1 (481): ATPase Na+/K+ transporting subunit beta 1 [K01540]
- NID1 (4811): nidogen 1 [K06826]
- ATP1B2 (482): ATPase Na+/K+ transporting subunit beta 2 [K01540]
- ATP1B3 (483): ATPase Na+/K+ transporting subunit beta 3 [K01540]
- NRAP (4892): nebulin related anchoring protein [K24421]
- COL5A3 (50509): collagen type V alpha 3 chain [K06236, K19721]
- SPTBN5 (51332): spectrin beta, non-erythrocytic 5 [K06115]
- MYOZ2 (51778): myozenin 2 [K26050]
- PKP2 (5318): plakophilin 2 [K12642]
- PLEC (5339): plectin [K10388]
- LMOD3 (56203): leiomodin 3 [K22030]
- FMN2 (56776): formin 2 [K02184]
- TRIM54 (57159): tripartite motif containing 54 [K10653]
- MYH7B (57644): myosin heavy chain 7B [K10352, K24220]
- SPTBN4 (57731): spectrin beta, non-erythrocytic 4 [K06115]
- ACTA1 (58): actin alpha 1, skeletal muscle [K10354]
- MYL7 (58498): myosin light chain 7 [K12754]
- MYOZ1 (58529): myozenin 1 [K26050]
- ACTB (60): actin beta [K05692]
- BGN (633): biglycan [K08118]
- SDC1 (6382): syndecan 1 [K06257]
- SDC2 (6383): syndecan 2 [K16336]
- SDC4 (6385): syndecan 4 [K16338]
- PDLIM2 (64236): PDZ and LIM domain 2 [K23353]
- SGCA (6442): sarcoglycan alpha [K12565]
- INF2 (64423): inverted formin 2 [K23958]
- SGCB (6443): sarcoglycan beta [K12566]
- SGCD (6444): sarcoglycan delta [K12563]
- SGCG (6445): sarcoglycan gamma [K12564]
- SNTA1 (6640): syntrophin alpha 1 [K24063]
- SNTB1 (6641): syntrophin beta 1 [K24064]
- SNTB2 (6645): syntrophin beta 2 [K24064]
- SPTAN1 (6709): spectrin alpha, non-erythrocytic 1 [K06114]
- SPTBN1 (6711): spectrin beta, non-erythrocytic 1 [K06115]
- SPTBN2 (6712): spectrin beta, non-erythrocytic 2 [K23932]
- ACTC1 (70): actin alpha cardiac muscle 1 [K12314]
- THBS1 (7057): thrombospondin 1 [K16857]
- THBS2 (7058): thrombospondin 2 [K04659]
- THBS3 (7059): thrombospondin 3 [K04659]
- THBS4 (7060): thrombospondin 4 [K04659]
- TLN1 (7094): talin 1 [K06271]
- ACTG1 (71): actin gamma 1 [K05692]
- TMOD1 (7111): tropomodulin 1 [K10370]
- TNNC2 (7125): troponin C2, fast skeletal type [K12042]
- TNNC1 (7134): troponin C1, slow skeletal and cardiac type [K05865]
- TNNI1 (7135): troponin I1, slow skeletal type [K10371]
- TNNI2 (7136): troponin I2, fast skeletal type [K12043]
- TNNI3 (7137): troponin I3, cardiac type [K12044]
- TNNT1 (7138): troponin T1, slow skeletal type [K10372]
- TNNT2 (7139): troponin T2, cardiac type [K12045]
- TNNT3 (7140): troponin T3, fast skeletal type [K12046]
- TPM1 (7168): tropomyosin 1 [K10373]
- TPM2 (7169): tropomyosin 2 [K10374]
- TPM3 (7170): tropomyosin 3 [K09290]
- TPM4 (7171): tropomyosin 4 [K10375]
- ACTG2 (72): actin gamma 2, smooth muscle [K12315]
- TTN (7273): titin [K12567; EC 2.7.11.1]
- VCL (7414): vinculin [K05700]
- VIM (7431): vimentin [K07606]
- FMNL1 (752): formin like 1 [K23957]
- ZYX (7791): zyxin [K06273]
- TMEM43 (79188): transmembrane protein 43 [K27488]
- MYH14 (79784): myosin heavy chain 14 [K10352]
- CSRP3 (8048): cysteine and glycine rich protein 3 [K09377]
- SSPN (8082): sarcospan [K22194]
- DIAPH3 (81624): diaphanous related formin 3 [K05745]
- CAPN3 (825): calpain 3 [K08573; EC 3.4.22.54]
- CAPZA1 (829): capping actin protein of muscle Z-line subunit alpha 1 [K10364]
- CAPZA2 (830): capping actin protein of muscle Z-line subunit alpha 2 [K10364]
- CAPZB (832): capping actin protein of muscle Z-line subunit beta [K10365]
- TLN2 (83660): talin 2 [K06271]
- OBSCN (84033): obscurin, cytoskeletal calmodulin and titin-interacting RhoGEF [K17531; EC 2.7.11.1]
- FBN3 (84467): fibrillin 3 [K23342]
- MYPN (84665): myopalladin [K22028]
- TRIM55 (84675): tripartite motif containing 55 [K10654]
- TRIM63 (84676): tripartite motif containing 63 [K10655; EC 2.3.2.27]
- LMNB2 (84823): lamin B2 [K07611]
- ITGA10 (8515): integrin subunit alpha 10 [K06586]
- ITGA8 (8516): integrin subunit alpha 8 [K06584]
- COL27A1 (85301): collagen type XXVII alpha 1 chain [K06236, K19721]
- TCAP (8557): titin-cap [K19879]
- PDLIM4 (8572): PDZ and LIM domain 4 [K23353]
- MYH13 (8735): myosin heavy chain 13 [K10352, K24220]
- MYOM1 (8736): myomesin 1 [K24495]
- ACTN2 (88): actinin alpha 2 [K21073]
- ACTN3 (89): actinin alpha 3 [K21073]
- SGCE (8910): sarcoglycan epsilon [K27061]
- FMNL3 (91010): formin like 3 [K23957]
- PDLIM1 (9124): PDZ and LIM domain 1 [K23353]
- MYOM2 (9172): myomesin 2 [K24495]
- MYOZ3 (91977): myozenin 3 [K26050]
- PDLIM7 (9260): PDZ and LIM domain 7 [K19867]
- CAPZA3 (93661): capping actin protein of muscle Z-line subunit alpha 3 [K10364]
- MYOT (9499): myotilin [K19875]
- SDC3 (9672): syndecan 3 [K16337]

## Network elements
- Desmosome - Vimentin filaments (N01758): (DSC2,DSG2) == (PKP2,JUP+DSP) == (DES,VIM) == Z-disc
- Extracellular matrix - Basal lamina (N01814): (COL1/3/5/9/11A+DCN+VCAN+ELN) == (COL6A+THBS) == (COL4A+FBLN1/2+HSPG2+NID+FN1+SDC+AGRN+BGN+FBN1/2) == Costamere
- Vinculin-talin-integrin macromolecular complex (N01815): ECM == LAMA == (ITGA+ITGB) == TLN == VCL == ACTN == ACTB/G == Z-disc
- Costamere (N01816): ECM == LAMA == (DAG1+SGC+SSPN) == (DMD+SNTA/B+DTNA+FLNC) == DES == Z-disc
- Myosin thick filament (N01817): Actin_thin_filament == (MYH+MYL+MYBP) == TTN == (MYOM,TCAP) == M-band,Z-disc
- Actin thin filament, muscle contraction (N01818): Ca2+ -> (TNNC+TNNI+TNNT) -| TPM -| ACTA/C == MYH == Myosin_thick_filament
- Actin thin filament, length regulation (N01819): (TMOD,LMOD) == (ACTA/C+TPM+(NEB,NEBL)) == CAPZ == Z-disc
- Sarcomere, M-band (N01821): Myosin_thick_filament == MYOM == (OBSCN,ENO,MURF,CAPN,CFL2)
- Linker of nucleoskeleton and cytoskeleton (LINC) complex (N01822): DES == PLEC == (SYNE3,SYNE1,SYNE2) == (SUN,TMEM43,EMD,LBR) == (LMNA+LMNB)

## Drugs
- Eteplirsen (USAN/INN); Viltolarsen (JAN/USAN); Golodirsen (USAN/INN); Casimersen (USAN/INN); Sevasemten (USAN/INN)

## Related pathways
- ECM-receptor interaction; Motor proteins

## References
- Clark KA et al. Striated muscle cytoarchitecture: an intricate web of form and function. Annu Rev Cell Dev Biol 18:637-706 (2002) doi:10.1146/annurev.cellbio.18.012502.105840
- Mukund K and Subramaniam S. Skeletal muscle: A review of molecular structure and function, in health and disease. Wiley Interdiscip Rev Syst Biol Med 12:e1462 (2020) doi:10.1002/wsbm.1462
- Stroud MJ et al. Linker of nucleoskeleton and cytoskeleton complex proteins in cardiac structure, function, and disease. Circ Res 114:538-48 (2014) doi:10.1161/CIRCRESAHA.114.301236
- Henderson CA et al. Overview of the Muscle Cytoskeleton. Compr Physiol 7:891-944 (2017) doi:10.1002/cphy.c160033
- Csapo R et al. Skeletal Muscle Extracellular Matrix - What Do We Know About Its Composition, Regulation, and Physiological Roles? A Narrative Review. Front Physiol 11:253 (2020) doi:10.3389/fphys.2020.00253
- Pinch M et al. The myogenic electric organ of Sternopygus macrurus: a non-contractile tissue with a skeletal muscle transcriptome. PeerJ 4:e1828 (2016) doi:10.7717/peerj.1828
- Sequeira V et al. The physiological role of cardiac cytoskeleton and its alterations in heart failure. Biochim Biophys Acta 1838:700-22 (2014) doi:10.1016/j.bbamem.2013.07.011
- Zhang B et al. Nuclear mechanosignaling in striated muscle diseases. Front Physiol 14:1126111 (2023) doi:10.3389/fphys.2023.1126111
- Al-Amoudi A et al. The three-dimensional molecular structure of the desmosomal plaque. Proc Natl Acad Sci U S A 108:6480-5 (2011) doi:10.1073/pnas.1019469108
- Sikora M et al. Desmosome architecture derived from molecular dynamics simulations and cryo-electron tomography. Proc Natl Acad Sci U S A 117:27132-27140 (2020) doi:10.1073/pnas.2004563117
- Xu XP et al. Three-Dimensional Structures of Full-Length, Membrane-Embedded Human alpha(IIb)beta(3) Integrin Complexes. Biophys J 110:798-809 (2016) doi:10.1016/j.bpj.2016.01.016
- Wang W et al. Structural insights into SUN-KASH complexes across the nuclear envelope. Cell Res 22:1440-52 (2012) doi:10.1038/cr.2012.126
- Sosa BA et al. Structural insights into LINC complexes. Curr Opin Struct Biol 23:285-91 (2013) doi:10.1016/j.sbi.2013.03.005
- Cruz VE et al. Structural Analysis of Different LINC Complexes Reveals Distinct Binding Modes. J Mol Biol 432:6028-6041 (2020) doi:10.1016/j.jmb.2020.09.019
- Schuler SC et al. Extracellular matrix: Brick and mortar in the skeletal muscle stem cell niche. Front Cell Dev Biol 10:1056523 (2022) doi:10.3389/fcell.2022.1056523
- Brull A et al. The Pathogenesis and Therapies of Striated Muscle Laminopathies. Front Physiol 9:1533 (2018) doi:10.3389/fphys.2018.01533
- Storey EC and Fuller HR. Genotype-Phenotype Correlations in Human Diseases Caused by Mutations of LINC Complex-Associated Genes: A Systematic Review and Meta-Summary. Cells 11:cells11244065 (2022) doi:10.3390/cells11244065
